Deciphering the molecular mechanism of NLRP3 in BPA-mediated toxicity: Implications for targeted therapies
Deciphering the molecular mechanism of NLRP3 in BPA-mediated toxicity: Implications for targeted therapies. Doveit Antony Charles, et al. Heliyon. 2024 Apr 15;10(7). PMC11002687, F3

A simplified schematic figure of the signaling pathway associated with NLRP3-mediated toxicity

Text mining of the figure suggests these Homo sapiens genes: DST, TLR1, TLR2, TLR3, TLR4, TLR5, TLR6, TLR7, TLR8, TLR9, TLR10, PIK3CA, PIK3CB, PIK3CD, PIK3CG, PIK3R3, PIK3R4, PIK3R5, PIK3R6, PIK3R1, PIK3R2, PRKAA1, PRKAA2, PRKAB1, PRKAB2, PRKAG1, PRKAG2, PRKAG3, KRAS, HRAS, NRAS, MTG1, JAK1, JAK2, JAK3, TYK2, ZHX2, ARAF, BRAF, RAF1, MTOR, RPTOR, GSDMD, AKT1, AKT2, AKT3, MAP2K7, MAP2K1, MAP2K2, SOAT1, STAT1, STAT2, STAT3, STAT4, STAT6, STAT5A, STAT5B, NLRP3, EPHB2, MAPK1, MAPK3, IL1A, IL1B, IL18
